Xyloglucan biosynthesis

Organism: Oryza sativa
Source: Plant Reactome R-OSA-5655101; GO: xyloglucan biosynthetic process (GO:0009969)

Xyloglucan content in grass cell walls (~5%) is much lower than in eudicots (~20%) and it has been suggested that arabinoxylan, which is highly abundant in grasses (20-40%), plays an equivalent role in these walls. However, several xyloglucan 6-xylosytransferase genes have been predicted in Oryza sativa and OsXXT1 (LOC_Os03g18820) is able to complement Arabidopssis xylosytransferase mutants
References, PMID: 25353668, 23801299, 24834920, 18434239

Part of: Carbohydrate metabolism

Steps (the source gives no order; links and order are inferred where one step's product is used by another):

Reaction 1: UDP-Glc + UDP-xyl -> (1->4)-beta-D-glucan + UDP
Equation: UDP-Glc + UDP-Xyl -> (1->4)-beta-D-glucan + UDP
Location: Golgi lumen
An Oryza sativa orthlolog for A.thaliana xyloglucan synthase 4 (AT3G28180) has not been reported.
Where:
  UDP-Glc = UDP-alpha-D-glucose(2-)
  UDP-Xyl = UDP-alpha-D-xylose(2-)
Next: step 2

Reaction 2: (1->4)-beta-D-glucan + UDP-xyl -> GXGG xyloglucan + UDP
Equation: (1->4)-beta-D-glucan + UDP-Xyl -> GXGG xyloglucan + UDP
Location: Golgi lumen
Catalysed by: Xyloglucan Xylosyl transferase, xyloglucan 6-xylosyltransferase activity (EC 2.4.2.39)
Xylose residues are added to the 1,4-?-D-glucan backbone, catalyzed by xyloglucan 6-xylosyltransferase.
Where:
  GXGG xyloglucan = GXGG xylogulcan
  Xyloglucan Xylosyl transferase = any of Xyloglucan Xylosyl transferase (LOC_Os02g49140) (GT7), Xyloglucan Xylosyl transferase (LOC_Os03g18820), Xyloglucan Xylosyl transferase (LOC_Os11g34390) (GT6), Xyloglucan Xylosyl transferase (LOC_Os12g05380) (GT3), Xyloglucan Xylosyl transferase (LOC_Os02g32750) (GT2), Xyloglucan xylosyl transferase (LOC_Os03g19310) (GT5), Xyloglucan xylosyl transferase (LOC_Os03g19330) (GT4)
Next: step 3

Reaction 3: UDP-xyl + GXGG xyloglucan -> XXXG xyloglucan + UDP
Equation: 2 UDP-Xyl + GXGG xyloglucan -> XXXG xyloglucan + 2 H+ + 2 UDP
Location: Golgi lumen
Catalysed by: Xyloglucan Xylosyl transferase, xyloglucan 6-xylosyltransferase activity (EC 2.4.2.39)
Xylose residues are added to the 1,4-?-D-glucan backbone, catalyzed by xyloglucan 6-xylosyltransferase.
Where:
  XXXG xyloglucan = XXXG xylogulcan
Next: step 4

Reaction 4: XXXG xyloglucan + UDP-Gal -> XXLG xyloglucan + UDP
Equation: XXXG xyloglucan + UDP-Gal -> XXLG xyloglucan + UDP
Location: Golgi lumen
Catalysed by: Xyloglucan galactosyl transferase (LOC_Os03g05110) (Os03g0144800), hexosyltransferase activity (EC 2.4.1)
Where:
  UDP-Gal = UDP-alpha-D-galactose(2-)
  XXLG xyloglucan = XXLG xylogulcan
Next: step 5

Reaction 5: XXLG xyloglucan + UDP-Gal -> XLLG xyloglucan + UDP
Equation: XXLG xyloglucan + UDP-Gal -> XLLG xyloglucan + UDP
Location: Golgi lumen
Where:
  XLLG xyloglucan = XLLG xylogulcan
Next: step 6

Reaction 6: XLLG xyloglucan + GDP-fuc -> XLFG xyloglucan + GDP
Equation: XLLG xyloglucan + GDP-Fuc -> XLFG xyloglucan + GDP + H+
Location: Golgi lumen
Catalysed by: alpha-1,2-fucosyltransferase, 3-galactosyl-N-acetylglucosaminide 4-alpha-L-fucosyltransferase activity (EC 2.4.1.65)
A GDP-L-fucose residue is added to a galactose side chain of of xylan.
Where:
  GDP-Fuc = GDP-beta-L-fucose(2-)
  XLFG xyloglucan = XLFG xylogulcan
  alpha-1,2-fucosyltransferase = any of alpha-1,2-fucosyltransferase (LOC_Os02g52630) (Os02g0764200), alpha-1,2-fucosyltransferase (LOC_Os02g52640) (Os02g0764400), alpha-1,2-fucosyltransferase (LOC_Os03g05110) (Os03g0144800), alpha-1,2-fucosyltransferase (LOC_Os06g10920), alpha-1,2-fucosyltransferase (LOC_Os06g10930) (Os06g0212100), alpha-1,2-fucosyltransferase (LOC_Os06g10950), alpha-1,2-fucosyltransferase (LOC_Os06g10960) (Os06g0212400), alpha-1,2-fucosyltransferase (LOC_Os08g24750) (Os08g0334900), alpha-1,2-fucosyltransferase (LOC_Os09g28460) (Os09g0458100)
References, PMID: 18434239

Genes (16): GT2, GT3, GT4, GT5, GT6, GT7, LOC_Os03g18820, LOC_Os06g10920, LOC_Os06g10950, Os02g0764200, Os02g0764400, Os03g0144800, Os06g0212100, Os06g0212400, Os08g0334900, Os09g0458100